# fatty acid CoA ligase FadD9
KEGG ortholog K12421
Symbol: fadD9

Functional classification
* KEGG Orthology (KO) > Brite Hierarchies > Protein families: metabolism > Lipid biosynthesis proteins
* Lipid biosynthesis proteins > Acyl-CoA ligase > Unknown

Genes in model organisms
* Mycobacterium tuberculosis H37Rv: fadD9

References
* Akhtar MK et al. Carboxylic acid reductase is a versatile enzyme for the conversion of fatty acids into fuels and chemical commodities. Proc Natl Acad Sci U S A 110:87-92 (2013) doi:10.1073/pnas.1216516110
